Ortholog: N-acetyl-alpha-D-muramate 1-phosphate uridylyltransferase
KEGG ortholog K00992
Symbol: murU
EC: 2.7.7.99

## Reactions catalysed
  N-Acetylmuramic acid alpha-1-phosphate + UTP <=> UDP-N-acetylmuramate + Diphosphate (R11025)

## Pathways
  Amino sugar and nucleotide sugar metabolism (map00520)
  Metabolic pathways (map01100)
  Biosynthesis of nucleotide sugars (map01250)

## Modules
  UDP-MurNAc biosynthesis, anhMurNAc => UDP-MurNAc (M00996)

## Functional classification
  Enzymes > 2. Transferases > 2.7  Transferring phosphorus-containing groups > 2.7.7  Nucleotidyltransferases > 2.7.7.99  N-acetyl-alpha-D-muramate 1-phosphate uridylyltransferase

## Genes in model organisms
  Pseudomonas aeruginosa PAO1: PA0597

## Cross-references
  COG: COG1208

## References
  Gisin J et al. A cell wall recycling shortcut that bypasses peptidoglycan de novo biosynthesis. Nat Chem Biol 9:491-3 (2013) doi:10.1038/nchembio.1289
